Differences in M1- versus M2-macrophage fueling reactions
Regulating the Intersection of Metabolism and Pathogenesis in Gram-positive Bacteria. ANTHONY R. RICHARDSON, et al. Microbiol Spectr. ;3(3):10.1128/microbiolspec.MBP-0004-2014. PMC4540601, F4

Differences in M1- versus M2-macrophage fueling reactions. In response to inflammatory stimuli, M1-macrophages upregulate a pathway known as aerobic glycolysis. This involves the import of glucose through GLUT-1 and its phosphorylation by Hexokinase-1 (HK-1). The resulting glucose-6-phosphate (G6P) can be shuttled through the pentose phosphate pathway (PPP) for NADPH generation, which fuels immune radical production, including nitric oxide (NO). At the same time, G6P is also oxidized to pyruvate (PYR) for ATP synthesis, and this PYR is primarily reduced to lactate (LAC) to conserve redox balance. Very little PYR enters the Krebs cycle as acetyl-CoA (Ac-CoA) due to the phosphorylation and inactivation of pyruvate dehydrogenase (PDH). Genes activated/ repressed by HIF-1α are depicted as green/red. Upon stimulation with anti-inflammatory stimuli, M2-macrophages adopt an oxidative metabolism involving the import of free fatty acids and low-density lipoprotein (LDL)-associated lipids (fatty acids and LDL) by CD36. These fatty acids are linked to carnitine and shuttled to the mitochondria for β-oxidation, yielding ATP. In addition, some of the Ac-CoA is reused to synthesize new fatty acids. Rather than using tissue arginine for NO-production, these cells use the amino acid for proline and polyamine production, the former of which is critical for collagen synthesis. Features activated/repressed by PPAR-γ are depicted in green/red. doi:10.1128 /microbiolspec.MBP-0004-2014.f4

Possible Homo sapiens genes, matched automatically to the figure's text: CD36, CPT1A, ARG1, FAS
